EC 3.1.1.79: hormone-sensitive lipase (BRENDA) (part 2 of 4)
Source tissue in Rattus norvegicus: skeletal muscle [Langfort 1998, Holm 1987, Langfort 1999]; adipose tissue [Holm 1987, Shen 2000, Holm 1989, Osterlund 2001, Fredrikson 1983, Awad 1986]; adrenal gland [Holm 1987, Lindvall 2004]; heart [Holm 1987, Langfort 2010]; ovary [Holm 1987, Lindvall 2004, Lobo 2009]; mammary epithelium [Small 1991]; adipocyte [Lindvall 2004, Martin-Hidalgo 2005, Ogasawara 2010]; pancreatic beta cell [Lindvall 2004]; mammary gland (in virgin rats, immunoreactive hormone-sensitive lipase is observed in mammary adipocytes, diffuse staining is detected in epithelial cells. Positive staining for hormone-sensitive lipase is detected in the two types of cells in pregnant and lactating animals. As pregnancy advances, the staining intensity of immunoreactive hormone-sensitive lipase increases in the epithelial cells parallel to their proliferation, attaining the maximum during lactation. Both hormone-sensitive lipase protein and activity are lower in mammary glands from 20 and 21 day pregnant rats than from those of virgin rats. They return to virgin values on days 1 and 4 of lactation) [Martin-Hidalgo 2005]; milk [Martin-Hidalgo 2005]; white adipose tissue [Martin-Hidalgo 2005]; skeletal muscle (expressed at a higher level in oxidative fibres than in glycolytic fibres. The two physiological stimuli adrenaline and contraction increase enzyme activity in muscle, and the effects are partially additive. Adrenaline acts via beta-adrenergic activation of cAMP-dependent protein kinase, while the effect of contractions is mediated by protein kinase C, at least partly via the extracellular signal-regulated kinase pathway. Endurance training diminishes the sensitivity of muscle hormone-sensitive lipase to adrenaline but increases the contraction-mediated activation) [Donsmark 2004]; granulosa cell [Lobo 2009]; luteal cell (shows HSL staining in cytoplasm during proestrus and estrus, in the nucleus during metestrus, and in cytoplasm and the nucleus during diestrus) [Lobo 2009]; mature ovarian follicle [Lobo 2009]; granulosa cells and oocytes of primordial follicles are immunonegative [Lobo 2009]; HSL expression in theca cells and oocytes decrease during follicular atresia [Lobo 2009]; oocyte [Lobo 2009]; ovarian epithelium [Lobo 2009]; oviduct [Lobo 2009]; oviductal ampulla [Lobo 2009]; theca cell [Lobo 2009]; uterus (HSL is found in the epithelial cells nuclei) [Lobo 2009]; left ventricle [Langfort 2010]
Post-translational modification in Rattus norvegicus: phosphoprotein (basal phosphorylation site at S565, regulatory phosphorylation site at S563, S659 and S660 may also be phosphorylated, HSL is probably also phosphorylated by extracellular-signal-regulated kinase) [Yeaman 2004]; phosphoprotein [Langfort 1998, Shen 1998, Small 1991, Holm 1991, Fredrikson 1983, Donsmark 2004]; phosphoprotein (phosphorylation of HSL appears to be important in enabling dimerization to occur) [Shen 2000]; phosphoprotein (phosphorylation sites at S563 and S565) [Osterlund 2001]; phosphoprotein (recombinant HSL can be phosphorylated and activated in vitro by cAMP-dependent protein kinase) [Holm 1994]
Variants in Rattus norvegicus: S423A (99% loss of cholesteryl oleate hydrolysis, more than 80% loss of trioleoylglycerol hydrolysis and more than 90% loss of dioleoylglycerol hydrolysis) [Shen 1998]; S563A (98% loss of cholesteryl oleate hydrolysis, more than 80% loss of trioleoylglycerol hydrolysis and more than 90% loss of dioleoylglycerol hydrolysis) [Shen 1998]; S563A/S565A (70% loss of cholesteryl oleate hydrolysis, 10% loss of trioleoylglycerol hydrolysis and 80% loss of dioleoylglycerol hydrolysis) [Shen 1998]; S563D (approx. 20% increase in cholesteryl oleate hydrolysis compared to wild-type) [Shen 1998]; S565A (70% loss of cholesteryl oleate hydrolysis, 35% loss of trioleoylglycerol hydrolysis and 30% loss of dioleoylglycerol hydrolysis) [Shen 1998]; substitution of S423 by several different amino acids completey abolishes lipase and esterase activity [Holm 1994]; DELTA644-658 (reduced basal hydrolytic activity, no activation by cyclic AMP-dependent protein kinase) [Wang 2005]; DELTA657-664 (reduced basal hydrolytic activity, no activation by cyclic AMP-dependent protein kinase) [Wang 2005]; DELTA666-683 (very low basal and stimulated hydrolytic activity. Vmax with cholesteryl ester is 29fold lower than wild-type value. Vmax with p-nitrophenylbutyrate is 8fold lower than wild-type value) [Wang 2005]; F650C (reduced activity against lipid-soluble but not water-soluble substrates) [Wang 2005]; F654D (reduced activity against lipid-soluble but not water-soluble substrates) [Wang 2005]; P651A (reduced activity against lipid-soluble but not water-soluble substrates) [Wang 2005]
Subunits in Rattus norvegicus: x * 84000, SDS-PAGE [Yeaman 2004, Small 1991]; x * 84000, immunoblot [Langfort 1998, Holm 1987, Langfort 1999]; dimer (2 * 85000, immunoblotting, 40fold higher hydrolysis rate for cholesteryl ester than monomer) [Shen 2000]; x * 82820, deduced from nucleotide sequence [Holm 1989]; dimer (x * 84073, deduced from nucleotide sequence, HSL might be a homodimer in solution) [Osterlund 2001]
Molecular weight in Rattus norvegicus: 84000 Da (x * 84000, SDS-PAGE) [Yeaman 2004, Small 1991]; 84000 Da (x * 84000, immunoblot) [Langfort 1998, Holm 1987, Langfort 1999]; 85000 Da (2 * 85000, immunoblotting, 40fold higher hydrolysis rate for cholesteryl ester than monomer) [Shen 2000]; 160000 Da (sucrose density gradient centrifugation) [Shen 2000]; 82820 Da (x * 82820, deduced from nucleotide sequence) [Holm 1989]; 84073 Da (x * 84073, deduced from nucleotide sequence, HSL might be a homodimer in solution) [Osterlund 2001]; 89000 Da [Lindvall 2004]; 43000 Da (HSL-immunoreactive bands at 84, 67, 54, and 43 kDa are found in rat female reproductive organs) [Lobo 2009]; 54000 Da (HSL-immunoreactive bands at 84, 67, 54, and 43 kDa are found in rat female reproductive organs) [Lobo 2009]; 67000 Da (HSL-immunoreactive bands at 84, 67, 54, and 43 kDa are found in rat female reproductive organs) [Lobo 2009]; 84000 Da (HSL-immunoreactive bands at 84, 67, 54, and 43 kDa are found in rat female reproductive organs) [Lobo 2009]
pH optimum in Rattus norvegicus: 7 [Langfort 1999]; 6.8 (assay at) [Ogasawara 2010]
Temperature optimum in Rattus norvegicus: 37 assay at [Langfort 2010]; 37 °C (assay at) [Ogasawara 2010]
Cloning in Rattus norvegicus: expression of HSL cDNA in HepG2 cells [Pease 1999]; expression in CHO cells [Shen 1998]; expression in Sf9 insect cells and COS cells [Shen 2000]; expression in COS and insect cells [Osterlund 2001]; expression of cDNA in COS cells [Holm 1991]; expression Sf9 insect cells [Holm 1994]; expression in Sf9 cells [Vasilieva 2015]
Purification in Rattus norvegicus: recombinant HSL, detergent-solubilization, Q-Sepharose, Phenyl-Sepharose [Holm 1994]
Names used in Rattus norvegicus: HSL [Yeaman 2004, Holm 1987, Langfort 1999, Pease 1999, Shen 1998, Shen 2000, Osterlund 2001, Holm 1991, Raclot 2001, Holm 1994, Lobo 2009, Langfort 2010, Ogasawara 2010]; hormone-sensitive lipase [Lobo 2009]

Protein in Mus musculus: studied in [Yeaman 2004, Shih 2001, Haemmerle 2003, Osterlund 2001, Kraemer 2004, Shen 2007, Miyoshi 2006, Schweiger 2006, Tazoe 2008, Larsson 2008, Sekiya 2008, Shen 2011, Kawasaki 2010, Pinent 2011, Eichmann 2012, Marvyn 2015]; Lipe (P54310) [Mottillo 2007, Takanashi 2017]; C57BL/6 mice [Ueno 2008]; Lipe (P54310) (SV129/C57BL/6J mouse line, female mice) [Fex 2009]; gene Lipe [Wang 2014]; a Leydig tumor strain [Manna 2013]
Natural substrates and products in Mus musculus: cholesteryl ester + H2O -> cholesterol + a carboxylate [Osterlund 2001]; hormone-sensitive lipase is required for high-density lipoprotein cholesteryl ester-supported adrenal steroidogenesis [Kraemer 2004]; hormone-sensitive lipase is a key enzyme of acylglycerol metabolism in white adipose tissue. The hormone-sensitive lipase activity in white adipose tissue is important for metabolic plasticity and inflammation. Hormone-sensitive lipase-mediated lipolysis and subsequent downstream free fatty acid signaling are important components of adipose tissue remodeling following acute and chronic beta3-adrenergic receptor activation [Mottillo 2007]; diacylglycerol + H2O -> monoacylglycerol + a carboxylate [Eichmann 2012]; sn-1,3-diacylglycerol is the preferred substrate for the consecutive hydrolysis by hormone-sensitive lipase, the enzyme is less active with sn-1,2-diacylglycerol [Eichmann 2012]; triacylglycerol + H2O -> diacylglycerol + a carboxylate [Eichmann 2012]
Substrates and products in Mus musculus: triacylglycerol + H2O -> diacylglycerol + a carboxylate [Yeaman 2004, Haemmerle 2003]; triolein + H2O -> dioleoylglycerol + oleate [Shih 2001]; diacylglycerol + H2O -> monoacylglycerol + a carboxylate [Haemmerle 2003]; monoacylglycerol + H2O -> glycerol + a carboxylate [Haemmerle 2003]; cholesteryl ester + H2O -> cholesterol + a carboxylate (overexpression of HSL increases the supply of free cholesterol as a ligand for liver X receptor, thereby stimulates the expression of ABCA1 gene in macrophages) [Tazoe 2008]; hypothesis that HSL functions as a cholesterol ester hydrolase rather than as a lipase with regard to GSIS and beta-cells [Larsson 2008]; cholesteryl ester + H2O -> cholesterol + a carboxylate [Sekiya 2008]; triolein + H2O -> diolein + oleate [Kawasaki 2010]
Activators (+) in Mus musculus: L-methionine (L-methionine enhances the enzyme activity in absence of tumor necrosis factor-alpha, but inhibits it in presence of TNF-alpha) [Kawasaki 2010]
Inhibitors (-) in Mus musculus: incubation with LDL augments the accumulation of cholesteryl ester in the HSL-deficient hepatocytes [Sekiya 2008]; L-cysteine (inhibits the enzyme activity in presence of TNF-alpha) [Kawasaki 2010]; L-cystine (inhibits the enzyme activity in presence of TNF-alpha) [Kawasaki 2010]; L-methionine (L-methionine enhances the enzyme activaty in absence of tumor necrosis factor-alpha, but inhibits it in presence of TNF-alpha) [Kawasaki 2010]; 76-0079 (a commercial small molecule inhibitor) [Eichmann 2012]; CAY10499 [Manna 2013]
Function in Mus musculus: physiological function (hormone-sensitive lipase modulates adipose metabolism by providing intrinsic ligands or pro-ligands for PPARgama, mechanism, overview) [Shen 2011]; hormone-sensitive lipase is significantly increased in white adipose tissue of fasted JunB-KO mice, after JunB silencing through knockdown via lentiviruses harboring a shRNA construct targeted against JunB, the effect might be due to a systemic effect/factor in JunB-KO mice, like the significantly decreased insulin levels, metbaolic phenotype, overview [Pinent 2011]; malfunction (in male mice, deficiency of hormone sensitive lipase causes deficient spermatogenesis, azoospermia, and infertility) [Wang 2014]; physiological function (the catalytic function of hormone-sensitive lipase is essential for spermatogenesis in male mice, while the presence of the enzyme's N-terminal testis-specific fragment is not essential) [Wang 2014]; malfunction (enzyme-deficient mice accumulate sn-1,3-diacylglycerol and sn-2,3-diacylglycerol in white adipose tissue) [Eichmann 2012]; physiological function (the enzyme is crucial for the hydrolysis of diacylglycerol within the lipolytic cascade) [Eichmann 2012]; malfunction (depletion of the enzyme affects lipoprotein-derived cellular cholesterol influx, diminishes the supply of cholesterol to the mitochondria, and results in the repression of steroidogenic acute regulatory protein and phospho-steroidogenic acute regulatory protein levels) [Manna 2013]; cells deficient in liver X receptors exhibit decreased enzyme responsiveness [Manna 2013]; physiological function (the enzyme is primarily involved in catalyzing cholesteryl ester hydrolysis and plays an important role in the regulation of cAMP-mediated steroidogenic acute regulatory protein expression and steroidogenesis through modulation of liver X receptor pathways. The enzyme-dependent regulation of steroidogenesis predominantly involves liver X recetor signaling. Enzyme-mediated steroidogenesis entails enhanced oxysterol production. Hormonal control of the enzyme activity is primarily mediated by the phosphorylation of serine residues, Ser563, Ser659, and Ser660) [Manna 2013]; physiological function (adipose triglyceride lipase Atgl and hormone-sensitive lipase Hsl mRNA expression is time-dependently increased by fasting, along with other fatty acid metabolism genes (Pparx02, Cd36, and Aox). ATGL and HSL protein levels are induced by 239 and 322%, respectively. There is an increase in ATGL phosphorylation at the AMPK-regulated serine 406 site in the 14-3-3 binding motif, and an increase in HSL phosphorylation at serines 565 and 660 that are regulated by AMPK and PKA, respectively) [Marvyn 2015]
Function in Mus musculus: physiological function (hyperleptinemia equally suppresses the food intake in wild-type and Hsl KO mice. Leptin-mediated fat loss and glucose-lowering are significantly blunted in the absence of HSL when leptin is overexpressed by recombinant adenovirus carrying leptin. Hsl KO mice have a tendency to retain more fat than wild-type mice in the face of hyperleptinemia) [Takanashi 2017]
Expression in Mus musculus: down-regulated (tumor necrosis factor-alpha suppresses the enzyme) [Kawasaki 2010]; up-regulated (activation of the protein kinase A pathway, by a cAMP analogue dibutyryl cyclic AMP, enhances expression of the enzyme and its phosphorylation at Ser660 and Ser563, but not at Ser565, concomitant with increased enzyme activity. An increase in enzyme is correlated with the liver X receptor target genes, steroid receptor element-binding protein 1c, and ATP binding cassette transporter A1) [Manna 2013]
Localisation in Mus musculus: cytosol [Schweiger 2006, Eichmann 2012]
Source tissue in Mus musculus: adipose tissue [Yeaman 2004, Haemmerle 2003, Osterlund 2001, Ueno 2008, Fex 2009]; macrophage [Yeaman 2004, Haemmerle 2003]; brown adipose tissue [Shih 2001, Osterlund 2001]; adrenal gland [Haemmerle 2003]; small intestine (HSL accounts for the entire neutral cholesteryl ester hydrolase activity of enterocytes) [Haemmerle 2003]; testis [Haemmerle 2003, Osterlund 2001, Wang 2014, Manna 2013]; white adipose tissue [Mottillo 2007, Shen 2011, Pinent 2011, Eichmann 2012]; pancreatic beta cell (the beta-cell isoform of HSL is involved in maintaining lipid homeostasis in islets and contributes to the proper control of glucose stimulated insulin secretion) [Shen 2007]; adipocyte (adipocytes retrovirally engineered from murine embryonic fibroblasts) [Miyoshi 2006]; white adipose tissue (adipose triglyceride lipase and hormone-sensitive lipase are responsible for more than 95% of the triglyceride hydrolase activity present in murine white adipose tissue) [Schweiger 2006]; heart [Ueno 2008]; peritoneal macrophage (MPM) [Tazoe 2008]; RAW-264.7 cell [Tazoe 2008]; pancreas [Larsson 2008]; pancreatic beta cell (located in close association to insulin granules in beta-cells) [Larsson 2008]; beta cell [Fex 2009]; blood [Fex 2009]; hepatocyte [Sekiya 2008]; liver [Sekiya 2008]; parenchymal cell [Sekiya 2008]; 3T3-L1 cell [Kawasaki 2010]; adipocyte [Kawasaki 2010]; germ cell (postmeiotic germ cells express a specific HSL isoform that includes a 313 amino acid N-terminus encoded by a testis-specific exon T1) [Wang 2014]; Leydig cell [Manna 2013]; MA-10 cell (MA-10 mouse Leydig tumor cells) [Manna 2013]; kidney [Marvyn 2015]
Post-translational modification in Mus musculus: phosphoprotein (perilipin promotes hormone-sensitive lipase-mediated adipocyte lipolysis via phosphorylation-dependent and -independent mechanisms) [Miyoshi 2006]; phosphoprotein (reversible phosphorylation, the enzyme is phosphorylated at Ser660, Ser563, and Ser565, activation of the protein kinase A pathway, by a cAMP analogue dibutyryl cyclic AMP, enhances expression of the enzyme and its phosphorylationat Ser660 and Ser563, but not at Ser565) [Manna 2013]; phosphoprotein (fasting induces an increase in HSL phosphorylation at serines 565 and 660 that is regulated by PKA) [Marvyn 2015]
Variants in Mus musculus: beta cell-specific knockout of hormone-sensitive lipase fasting basal plasma glucose levels are significantly elevated in mice lacking HSL in beta cells. Insulin content and beta cell mass are increased in beta HSL KO mice [Fex 2009]; HSL(-/-) mice (feeding with a high-cholesterol diet induces hepatic cholesteryl ester accumulation, show reduced activity of cholesteryl ester hydrolase, but not of TG lipase. Hepatocytes show reduced activity of cholesteryl ester hydrolase and contain more cholesteryl ester than those from HSL(+/+) mice even without the incubation with lipoproteins) [Sekiya 2008]; Lep(ob/ob)/HSL(-/-) (mice lacking both leptin and HSL (Lep(ob/ob)/HSL(-/-)) show massive accumulation of cholesteryl ester in the liver compared with Lep(ob/ob)/HSL(+/+) mice, while triacylglycerol accumulation was modest) [Sekiya 2008]; generation of HSL-/- mice, rosiglitazone, a synthetic antidiabetic drug, treatment leads to restoration of reduced body weight of the mutant mice, and to an increase in body weight compared to controls, overview [Shen 2011]; generation of mice that express mutant enzyme transgenes only in postmeiotic germ cells on an enzyme-deficient background: one transgene expressed's human enzyme lacking enzyme activity but containing the testis-specific N-terminus, resulting in infertile HSL-/-muttg mice. The other transgene expresses catalytically inactive enzyme with the testis-specific N-terminal peptide, resulting in HSL-/-atg mice. Infertile HSL-/-muttg mice show abnormal histology of the seminiferous epithelium and absence of spermatozoa in the epididymal lumen. In contrast, HSL-/-atg mice have normal fertility and normal testicular morphology [Wang 2014]; cells overexpressing the enzyme increase the efficacy of liver X receptor ligands on steroidogenic acute regulatory protein expression and steroid synthesis, suggesting enzyme-mediated steroidogenesis entails enhanced oxysterol production [Manna 2013]
Subunits in Mus musculus: x * 81000-83000, phosphorylated enzyme, SDS-PAGE [Manna 2013]
Molecular weight in Mus musculus: 84000 Da (Western blot analysis) [Tazoe 2008]
pH optimum in Mus musculus: 8 (assay at) [Kawasaki 2010]; 7 (assay at) [Manna 2013]
Temperature optimum in Mus musculus: 37 °C (assay at) [Kawasaki 2010, Manna 2013]
Cloning in Mus musculus: heart-specific HSL-overexpressing mice, transgenic (Tg) mice with heart-specific HSL overexpression are generated, and cardiac histology, function, lipid profile, and gene expressions are analyzed after induction of diabetes by streptozotocin. HSL overexpression inhibits cardiac steatosis in streptozotocin (STZ)-induced diabetic mice [Ueno 2008]; expressed in 293A cells [Tazoe 2008]; expressed in THP-1- cells [Tazoe 2008]; gene Lipe, encodes a specific HSL isoform including a 313 amino acid N-terminus encoded by the testis-specific exon T1 [Wang 2014]; recombinant expression of His-tagged enzyme [Eichmann 2012]
Application in Mus musculus: medicine (cardiac HSL can be a therapeutic target for regulating diabetic cardiomyopathy) [Ueno 2008]; medicine (useful for the prevention of atherosclerosis) [Tazoe 2008]; medicine (adipose triglyceride lipase Atgl and hormone-sensitive lipase Hsl mRNA expression is time-dependently increased by fasting, along with other fatty acid metabolism genes (Pparx02, Cd36, and Aox). ATGL and HSL protein levels are induced by 239 and 322%, respectively. There is an increase in ATGL phosphorylation at the AMPK-regulated serine 406 site in the 14-3-3 binding motif, and an increase in HSL phosphorylation at serines 565 and 660 that are regulated by AMPK and PKA, respectively) [Marvyn 2015]; medicine (hyperleptinemia equally suppresses the food intake in wild-type and Hsl KO mice. Leptin-mediated fat loss and glucose-lowering are significantly blunted in the absence of HSL when leptin is overexpressed by recombinant adenovirus carrying leptin. Hsl KO mice have a tendency to retain more fat than wild-type mice in the face of hyperleptinemia) [Takanashi 2017]
Names used in Mus musculus: HSL [Yeaman 2004, Haemmerle 2003, Osterlund 2001, Ueno 2008, Tazoe 2008, Larsson 2008, Fex 2009, Sekiya 2008, Shen 2011, Kawasaki 2010, Wang 2014, Eichmann 2012, Manna 2013]; cardiac HSL [Ueno 2008]; hormone-sensitive lipase [Ueno 2008, Tazoe 2008, Larsson 2008, Fex 2009, Sekiya 2008]

References:
[Yeaman 2004] Yeaman, S.J. Hormone-sensitive lipase - new roles for an old enzyme (2004), Biochem. J., 379, 11-22.
[Langfort 1998] Langfort, J.; Ploug, T.; Ihlemann, J.; Enevoldsen, L.H.; Stallknecht, B.; Saldo, M.; Kjaer, M.; Holm, C.; Galbo, H. Hormone-sensitive lipase (HSL) expression and regulation in skeletal muscle (1998), Adv. Exp. Med. Biol., 441, 219-228.
[Shih 2001] Shih, M.F.; Taberner, P.V. Effects of acute and chronic ethanol administration on the response of mouse adipose tissue hormone-sensitive lipase to alpha(2)-adrenoceptor activation bu UK 14304 (2001), Alcohol Alcohol., 36, 381-387.
[Holm 1987] Holm, C.; Belfrage, P.; Fredrikson, G. Immunological evidence for the presence of hormone-sensitive lipase in rat tissues other than adipose tissue (1987), Biochem. Biophys. Res. Commun., 148, 99-105.
[Langfort 1999] Langfort, J.; Ploug, T.; Ihlemann, J.; Saldo, M.; Holm, C.; Galbo, H. Expression of hormone-sensitive lipase and its regulation by adrenaline in skeletal muscle (1999), Biochem. J., 340, 459-465.
[Pease 1999] Pease, R.J.; Wiggins, D.; Saggerson, E.D.; Tree, J.; Gibbons, G.F. Metabolic characteristics of a human hepatoma cell line stably transfected with hormone-sensitive lipase (1999), Biochem. J., 341, 453-460.
[Shen 1998] Shen, W.J.; Patel, S.; Natu, V.; Kraemer, F.B. Mutational analysis of structural features of rat hormone-sensitive lipase (1998), Biochemistry, 37, 8973-8979.
[Shen 2000] Shen, W.J.; Patel, S.; Hong, R.; Kraemer, F.B. Hormone-sensitive lipase functions as an oligomer (2000), Biochemistry, 39, 2392-2398.
[Holm 1989] Holm, C.; Belfrage, P.; Fredrikson, G. Human adipose tissue hormone-sensitive lipase: identification and comparison with other species (1989), Biochim. Biophys. Acta, 1006, 193-197.
[Small 1991] Small, C.A.; Yeaman, S.J.; West, D.W.; Clegg, R.A. Cholesterol ester hydrolysis and hormone-sensitive lipase in lactating rat mammary tissue (1991), Biochim. Biophys. Acta, 1082, 251-254.
[Haemmerle 2003] Haemmerle, G.; Zimmermann, R.; Zechner, R. Letting lipids go: hormone-sensitive lipase (2003), Curr. Opin. Lipidol., 14, 289-297.
[Osterlund 2001] Osterlund, T. Structure-function relationships of hormone-sensitive lipase (2001), Eur. J. Biochem., 268, 1899-1907.
[Holm 1991] Holm, C.; Davis, R.C.; Fredrikson, G.; Belfrage, P.; Schotz, M.C. Expression of biologically active hormone-sensitive lipase in mammalian (COS) cells (1991), FEBS Lett., 285, 139-144.
[Fredrikson 1983] Fredrikson, G.; Belfrage, P. Positional specificity of hormone-sensitive lipase from rat adipose tissue (1983), J. Biol. Chem., 258, 14253-14256.
[Raclot 2001] Raclot, T.; Holm, C.; Langin, D. Fatty acid specificity of hormone-sensitive lipase: implication in the selective hydrolysis of triacylglycerols (2001), J. Lipid Res., 42, 2049-2057.
[Awad 1986] Awad, A.B.; Chattopadhyay, J.P.; J. Nutr. 116, 1095-1100 (1986) Effect of dietary saturated fatty acids on intracellular free fatty acids and kinetic properties of hormone-sensitive lipase of rat adipocytes
[Holm 1994] Holm, C.; Belfrage, P.; Osterlund, T.; Davis, R.C.; Schotz, M.C.; Langin, D. Hormone-sensitive lipase: structure, function, evolution and overproduction in insect cells using the baculovirus expression system (1994), Protein Eng., 7, 537-541.
[Wang 2005] Wang, J.; Shen, W.J.; Patel, S.; Harada, K.; Kraemer, F.B. Mutational analysis of the "regulatory module" of hormone-sensitive lipase (2005), Biochemistry, 44, 1953-1959.
[Lindvall 2004] Lindvall, H.; Nevsten, P.; Stroem, K.; Wallenberg, R.; Sundler, F.; Langin, D.; Soerhede Winzell, M.; Holm, C. A novel hormone-sensitive lipase isoform expressed in pancreatic beta-cells (2004), J. Biol. Chem., 279, 3828-3836.
[Martin-Hidalgo 2005] Martin-Hidalgo, A.; Huerta, L.; Alvarez, N.; Alegria, G.; Del Val Toledo, M.; Herrera, E. Expression, activity, and localization of hormone-sensitive lipase in rat mammary gland during pregnancy and lactation (2005), J. Lipid Res., 46, 658-668.
[Kraemer 2004] Kraemer, F.B.; Shen, W.J.; Harada, K.; Patel, S.; Osuga, J.I.; Ishibashi, S.; Azhar, S. Hormone-sensitive lipase is required for high-density lipoprotein cholesteryl ester-supported adrenal steroidogenesis (2004), Mol. Endocrinol., 18, 549-557.
[Donsmark 2004] Donsmark, M.; Langfort, J.; Holm, C.; Ploug, T.; Galbo, H. Regulation and role of hormone-sensitive lipase in rat skeletal muscle (2004), Proc. Nutr. Soc., 63, 309-314.
[Mottillo 2007] Mottillo, E.P.; Shen, X.J.; Granneman, J.G. Role of hormone-sensitive lipase in beta-adrenergic remodeling of white adipose tissue (2007), Am. J. Physiol. Endocrinol. Metab., 293, E1188-E1197.
[Shen 2007] Shen, W.J.; Liang, Y.; Wang, J.; Harada, K.; Patel, S.; Michie, S.A.; Osuga, J.; Ishibashi, S.; Kraemer, F.B. Regulation of hormone-sensitive lipase in islets (2007), Diabetes Res. Clin. Pract., 75, 14-26.
[Miyoshi 2006] Miyoshi, H.; Souza, S.C.; Zhang, H.H.; Strissel, K.J.; Christoffolete, M.A.; Kovsan, J.; Rudich, A.; Kraemer, F.B.; Bianco, A.C.; Obin, M.S.; Greenberg, A.S. Perilipin promotes hormone-sensitive lipase-mediated adipocyte lipolysis via phosphorylation-dependent and -independent mechanisms (2006), J. Biol. Chem., 281, 15837-15844.
[Schweiger 2006] Schweiger, M.; Schreiber, R.; Haemmerle, G.; Lass, A.; Fledelius, C.; Jacobsen, P.; Tornqvist, H.; Zechner, R.; Zimmermann, R. Adipose triglyceride lipase and hormone-sensitive lipase are the major enzymes in adipose tissue triacylglycerol catabolism (2006), J. Biol. Chem., 281, 40236-40241.
[Ueno 2008] Ueno, M.; Suzuki, J.; Zenimaru, Y.; Takahashi, S.; Koizumi, T.; Noriki, S.; Yamaguchi, O.; Otsu, K.; Shen, W.J.; Kraemer, F.B.; Miyamori, I. Cardiac overexpression of hormone-sensitive lipase inhibits myocardial steatosis and fibrosis in streptozotocin diabetic mice (2008), Am. J. Physiol. Endocrinol. Metab., 294, E1109-E1118.
[Tazoe 2008] Tazoe, F.; Yagyu, H.; Okazaki, H.; Igarashi, M.; Eto, K.; Nagashima, S.; Inaba, T.; Shimano, H.; Osuga, J.; Ishibashi, S. Induction of ABCA1 by overexpression of hormone-sensitive lipase in macrophages (2008), Biochem. Biophys. Res. Commun., 376, 111-115.
[Larsson 2008] Larsson, S.; Wierup, N.; Sundler, F.; Eliasson, L.; Holm, C. Lack of cholesterol mobilization in islets of hormone-sensitive lipase deficient mice impairs insulin secretion (2008), Biochem. Biophys. Res. Commun., 376, 558-562.
[Fex 2009] Fex, M.; Haemmerle, G.; Wierup, N.; Dekker-Nitert, M.; Rehn, M.; Ristow, M.; Zechner, R.; Sundler, F.; Holm, C.; Eliasson, L.; Mulder, H. A beta cell-specific knockout of hormone-sensitive lipase in mice results in hyperglycaemia and disruption of exocytosis (2009), Diabetologia, 52, 271-280.
[Lobo 2009] Lobo, M.V.; Huerta, L.; Arenas, M.I.; Busto, R.; Lasuncion, M.A.; Martin-Hidalgo, A. Hormone-sensitive lipase expression and IHC localization in the rat ovary, oviduct, and uterus (2009), J. Histochem. Cytochem., 57, 51-60.
[Sekiya 2008] Sekiya, M.; Osuga, J.; Yahagi, N.; Okazaki, H.; Tamura, Y.; Igarashi, M.; Takase, S.; Harada, K.; Okazaki, S.; Iizuka, Y.; Ohashi, K.; Yagyu, H.; Okazaki, M.; Gotoda, T.; Nagai, R.; Kadowaki, T.; Shimano, H.; Yamada, N.; Ishibashi, S. Hormone-sensitive lipase is involved in hepatic cholesteryl ester hydrolysis (2008), J. Lipid Res., 49, 1829-1838.
[Langfort 2010] Langfort, J.; Jagsz, S.; Dobrzyn, P.; Brzezinska, Z.; Klapcinska, B.; Galbo, H.; Gorski, J. Testosterone affects hormone-sensitive lipase (HSL) activity and lipid metabolism in the left ventricle (2010), Biochem. Biophys. Res. Commun., 399, 670-676.
[Ogasawara 2010] Ogasawara, J.; Nomura, S.; Rahman, N.; Sakurai, T.; Kizaki, T.; Izawa, T.; Ishida, H.; Haga, S.; Ohno, H. Hormone-sensitive lipase is critical mediators of acute exercise-induced regulation of lipolysis in rat adipocytes (2010), Biochem. Biophys. Res. Commun., 400, 134-139.
[Shen 2011] Shen, W.J.; Yu, Z.; Patel, S.; Jue, D.; Liu, L.F.; Kraemer, F.B. Hormone-sensitive lipase modulates adipose metabolism through PPARgamma (2011), Biochim. Biophys. Acta, 1811, 9-16.
[Kawasaki 2010] Kawasaki, M.; Miura, Y.; Yagasaki, K. Effects of sulfur amino acids, L-methionine, L-cystine and L-cysteine on lipoprotein lipase and hormone-sensitive lipase in differentiated mouse 3T3-L1 adipocytes (2010), Cytotechnology, 62, 225-233.
[Pinent 2011] Pinent, M.; Prokesch, A.; Hackl, H.; Voshol, P.J.; Klatzer, A.; Walenta, E.; Panzenboeck, U.; Kenner, L.; Trajanoski, Z.; Hoefler, G.; Bogner-Strauss, J.G. Adipose triglyceride lipase and hormone-sensitive lipase are involved in fat loss in JunB-deficient mice (2011), Endocrinology, 152, 2678-2689.
[Wang 2014] Wang, S.P.; Wu, J.W.; Bourdages, H.; Lefebvre, J.F.; Casavant, S.; Leavitt, B.R.; Labuda, D.; Trasler, J.; Smith, C.E.; Hermo, L.; Mitchell, G.A. The catalytic function of hormone-sensitive lipase is essential for fertility in male mice (2014), Endocrinology, 155, 3047-3053.
[Eichmann 2012] Eichmann, T.O.; Kumari, M.; Haas, J.T.; Farese, R.V.; Zimmermann, R.; Lass, A.; Zechner, R.; J. Biol. Chem. 287, 41446-41457 (2012) Studies on the substrate and stereo/regioselectivity of adipose triglyceride lipase, hormone-sensitive lipase, and diacylglycerol-O-acyltransferases
[Manna 2013] Manna, P.R.; Cohen-Tannoudji, J.; Counis, R.; Garner, C.W.; Huhtaniemi, I.; Kraemer, F.B.; Stocco, D.M. Mechanisms of action of hormone-sensitive lipase in mouse Leydig cells: its role in the regulation of the steroidogenic acute regulatory protein (2013), J. Biol. Chem., 288, 8505-8518.
[Marvyn 2015] Marvyn, P.M.; Bradley, R.M.; Button, E.B.; Mardian, E.B.; Duncan, R.E. Fasting upregulates adipose triglyceride lipase and hormone-sensitive lipase levels and phosphorylation in mouse kidney (2015), Biochem. Cell Biol., 93, 262-267 .
[Vasilieva 2015] Vasilieva, E.; Dutta, S.; Malla, R.K.; Martin, B.P.; Spilling, C.D.; Dupureur, C.M. Rat hormone sensitive lipase inhibition by cyclipostins and their analogs (2015), Bioorg. Med. Chem., 23, 944-952 .
[Takanashi 2017] Takanashi, M.; Taira, Y.; Okazaki, S.; Takase, S.; Kimura, T.; Li, C.C.; Xu, P.F.; Noda, A.; Sakata, I.; Kumagai, H.; Ikeda, Y.; Iizuka, Y.; Yahagi, N.; Shimano, H.; Osuga, J.I.; Ishibashi, S.; Kadowaki, T.; Okazaki, H. Role of hormone-sensitive lipase in leptin-promoted fat loss and glucose lowering (2017), J. Artheroscler. Thromb., 24, 110-1116 .